Regulator: CGAS
Type: protein
Organism: Homo sapiens
Identifier: Q8N884
Protein name: Cyclic GMP-AMP synthase

Targets:
1. CGAS down-regulates the activity of DNA_repair (phenotype) (indirect). PMID 31544964
2. CGAS up-regulates the quantity of 2'-3'-cGAMP(2-) (small molecule) by chemical modification. PMID 23258413